20,21-Diprenylterpendole C (cpd31214) in ModelSEED biochemistry

formula C42H57NO5, charge 0, mass 655.4237; SMILES CC(C)=CCc1ccc2[nH]c3c(c2c1CC=C(C)C)C[C@@H]1CC[C@@]2(O)[C@@]45O[C@@H]4[C@@H]4O[C@H](C=C(C)C)OC(C)(C)[C@H]4O[C@H]5CC[C@]2(C)[C@@]31C; InChIKey HXQRMKPANJZAHF-GYGPEUFLSA-N

KEGG C20595

Formed in:
- 2 DMAPP + Terpendole C => 2 PPi + 20,21-Diprenylterpendole C (rxn40198)
Consumed in:
- 3 NADPH + 3 O2 + 3 H+ + 20,21-Diprenylterpendole C => 4 H2O + 3 NADP + Lolitrem B (rxn40435)